Pathway figure: Aux/IAAs participate in the auxin signaling pathway
Paper: Genome-wide characterization and expression analyses of the auxin/indole-3-acetic acid (Aux/IAA) gene family in barley (Hordeum vulgare L.). Qi Shi, et al. Sci Rep. 2020;10:10242. PMC7314776, F1

Caption: Aux/IAAs participate in the auxin signaling pathway. (A) The canonical auxin pathway. (B) The structure of canonical Aux/IAAs. (C) Aux/IAAs integrate the development and environment cues to modulate growth and development. SCFTIR: Auxin Transport Inhibitor Response 1- SKP1-Cullin-F-box complex; ARF: Auxin Response Factor; AuRE genes: Auxin response gene; I, II, III and IV: the conserved domain of Aux/IAAs.
